A biosynthetic gene cluster
Organism: Pseudomonas aeruginosa PAO1 (NCBI taxon 208964)
Biosynthetic class: other
Locus: AE004091.2, positions 5424761-5429842
Annotation: completeness unknown, quality questionable.

Genes, in cluster order
PA4834 (AAG08219.1; 284 aa, - strand): hypothetical protein. predicted role: transport
PA4835 (AAG08220.1; 433 aa, - strand): hypothetical protein. predicted role: biosynthetic; domains CntM
PA4836 (AAG08221.1; 263 aa, - strand): hypothetical protein. predicted role: biosynthetic; domains CntL
PA4837 (AAG08222.1; 708 aa, - strand): probable outer membrane protein precursor. predicted role: transport

References: PMID 32817386, doi:10.1039/C9SC01405E

This cluster makes pseudopaline (MIBiG BGC0002489).

Compounds
pseudopaline: C16H24N4O8, 400.1594 Da; SMILES O=C([C@@H](N[C@H](C(O)=O)CCCN[C@H](C(O)=O)CC1=CNC=N1)CCC(O)=O)O; structure evidence: Mass spectrometry [doi:10.1039/C9SC01405E]; database ids pubchem:134820325